Pathway figure: Clinical Significance of the Duality of Wnt/Beta-Catenin Signaling in Human Hepatocellular Carcinoma
Paper: Clinical Significance of the Duality of Wnt/β-Catenin Signaling in Human Hepatocellular Carcinoma. Tomoko Aoki, et al. Cancers (Basel). 2022 Jan;14(2):444. PMC8773595, F2
Possible Homo sapiens genes, matched automatically to the figure's text: APC, LRP6, LRP5, CTNNB1, GSK3B, TCF4
Possible Mus musculus genes, matched automatically to the figure's text: Apc, Lrp6, Lrp5, Ctnnb1, Tcf4

Caption: Canonical Wnt signaling pathway. (Left panel) When Wnt is not bound to the Frizzled/LRP coreceptor complex, GSK-3β phosphorylates β-catenin. The phosphorylated β-catenin is rapidly destroyed by the proteasome. In the nucleus, the binding of Groucho to TCF inhibits the transcription of Wnt target genes. (Right panel) Receptor complexes bound to Wnt activate canonical signaling pathways; Wnts induce phosphorylation of LRP by GSK-3β and stabilize β-catenin when Axin is recruited. In the nucleus, β-catenin displaces Groucho from TCF/LEF to promote the transcription of Wnt target genes.
